Reaction: cyanide (MNXM1107738) + formylthiophene (MNXM117027) = (2S)-Hydroxy-2-(thiophen-2-yl)acetonitrile (MNXM1137207)
Not balanced or not checked.

The same reaction in each source database:
- SABIO-RK: Cyanide + 2-Thiophenaldehyde = (2S)-Hydroxy-2-(thiophen-2-yl)acetonitrile

Names: (R)-mandelonitrile lyase
EC numbers: 4.1.2.10 ((R)-mandelonitrile lyase)
Source identifiers: SABIO-RK 15345
MetaNetX MNXR194805
